Compound: 3'-Hydroxyflavanone
KEGG compound C15204

Properties
* Formula: C15H12O3
* Exact mass: 240.0786
* Mol weight: 240.25

Reactions
* Flavanone + [Reduced NADPH---hemoprotein reductase] + Oxygen <=> 3'-Hydroxyflavanone + [Oxidized NADPH---hemoprotein reductase] + H2O (R07369, EC 1.14.14.81)
* 3'-Hydroxyflavanone + [Reduced NADPH---hemoprotein reductase] + Oxygen <=> 3',5'-Dihydroxyflavanone + [Oxidized NADPH---hemoprotein reductase] + H2O (R07370, EC 1.14.14.81)

Comment
* Generic compound in reaction hierarchy

Cross-references
* PubChem: 17396201
* ChEBI: 48022
* J-GLOBAL: J1.257.765F
